Causal activity model. Organism: Danio rerio.

1. activity of basp1 [mutant phenotype: PMID 33899275]
   is causally upstream of or within positive regulation of angiogenesis [mutant phenotype: PMID 33899275]

Gene products: basp1

Model: regulation of angiogenesis enabled by basp1 (D.rerio)